Caption: A current overview of the proposed pathogenic mechanism of diabetes-related liver fibrosis through the dysregulation of immune responses and activation of hepatic stellate cells. Diabetes promotes liver fibrosis through pathways including advanced glycation end products (AGEs)-induced oxidative stress, which, for example, affects hepatocytes in liver lobules. This stress triggers the release of cytokines and chemokines, leading to the activation of hepatic stellate cells (HSCs) and the recruitment of both specific and non-specific immune cells [6]. Immune responses regulate activated HSCs, the latter of which differentiate into collagen-producing myofibroblasts, resulting in collagen accumulation and fibrosis progression. Additionally, activated HSCs release cytokines that further stimulate immune cell activation, creating a reinforcing feed-forward loop that sustains HSC activation and amplifies the fibrotic response [6]. Color-coded arrows represent interactions between cytokines and chemokines (blue), immune cells (red), activated HSCs (purple), and activated myofibroblasts (green). Created with BioRender.com
Paper: Alterations in Immune Cell Profiles in the Liver in Diabetes Mellitus: A Systematic Review. Wanying Du, et al. Int J Mol Sci. 2025 May;26(9). PMC12071842, F1
Pathway figure: Current overview of the proposed pathogenic mechanism of diabetes-related liver fibrosis through the dysregulation of immune responses and activation of hepatic stellate cells
